thiosulfate oxidation II (via tetrathionate)

Source: MetaCyc pathway diagram

Identifier: PWY-5303

Processes:
1. a [DsrE3A thiosulfate-carrier protein]-L-cysteine-S-thiosulfonate + a [TusA]-L-cysteine => a [TusA]-L-cysteine-S-thiosulfonate + a [DsrE3A thiosulfate-carrier protein]-L-cysteine
   catalysed by: TusA
2. a [TusA]-L-cysteine-S-thiosulfonate + A + 3 H2O => 2 sulfite + A(H2) + 3 H+ + a [TusA]-L-cysteine
3. 2 thiosulfate + a quinone => a quinol + tetrathionate
   catalysed by: TQO (DoxA, DoxD) (inhibited by metabisulfite [cell outer membrane], dithionite [cell outer membrane], sulfite [cell outer membrane], Triton X-100 [cell outer membrane])
4. tetrathionate + 2 a [DsrE3A thiosulfate-carrier protein]-L-cysteine + A => A(H2) + 2 a [DsrE3A thiosulfate-carrier protein]-L-cysteine-S-thiosulfonate
   catalysed by: Mcup_0681
